EC 3.4.21.4: trypsin (BRENDA) (part 17 of 19)
Reaction: preferential cleavage: Arg-/-, Lys-/-

Thermal stability:
- Gadus morhua trypsin I is less stable towards thermal unfolding than its mesophilic bovine analogue; Gadus morhua [Stefansson 2010]
- 10 °C (30 min, stable, isoenzyme aT-I and aT-II); Engraulis japonicus [Ahsan 2001]
- 10-60 °C (1 h, purified enzyme, completely stable up to 40°C, 50% activity remaining at 60°C, inactive at 70°C); Sepia officinalis [Balti 2009]
- 15-37 °C (purified enzyme, activity is lost relatively rapidly at 37 °C with a half-life of 17 h, at 25 °C the half-life is 5.4 days, while at 15 °C the enzyme is much more stable with a half-life of 32.5 days); Gadus morhua [Stefansson 2010]
- 20 °C (30 min, isoenzyme aT-I loses about 20% of its activity, isoenzyme aT-II loses about 10% of its activity); Engraulis japonicus [Ahsan 2001]
- 20-50 °C (purified enzyme, stable); Epinephelus coioides [Liu 2011]
- 20-55 °C (purified enzyme, 50% activity remaining at 55°C, stable at 20-40°C); Balistes capriscus [Jellouli 2009]
- 25-55 °C (purified enzyme, completely stable); Lutjanus vitta [Khantaphant 2010]
- 30 °C (30 min, isoenzyme aT-I loses about 25% of its activity, isoenzyme aT-II loses about 20% of its activity); Engraulis japonicus [Ahsan 2001]
- 30 °C (60 min, purified enzyme, pH 9.0, completely stable); Boops boops [Barkia 2009]
- 30 °C (maximal stability at pH 3-4); Streptomyces griseus [Olafson 1975]
- 30 °C (pH 10.0, complete loss of activitry after 25 min); Streptomyces griseus [Olafson 1975]
- 30 °C (pH 8.0, 75% loss of activity after 25 min, 90% loss of activity after 24 h); Streptomyces griseus [Olafson 1975]
- 30 °C (purified enzyme, unstable above); Gadus macrocephalus, Eleginus gracilis [Fuchise 2009]
- 30 °C (unstable above); Pleurogrammus azonus [Kishimura 2006]
- 30 °C (unstable above 30°C); Gadus chalcogrammus [Kishimura 2007]
- 40 °C (30 min, isoenzyme aT-I loses about 25% of its activity, isoenzyme aT-II loses about 20% of its activity); Engraulis japonicus [Ahsan 2001]
- 40 °C (60 min, purified enzyme, pH 9.0, 80% activity remaining); Boops boops [Barkia 2009]
- 40 °C (half-life of native enzyme: 29.4 h); Bos taurus [Venkatesh 1998]
- 40 °C (pH 8.0, 15 min, stable below); Patiria pectinifera [Kishimura 2002]
- 40 °C (purified enzyme, 1 h, highly stable up to, unstable above); Mustelus mustelus [Bougatef 2010]
- 40 °C (purified enzyme, unstable above, 50% remaining activity at 60°C, inactivation at 80°C); Albatrossia pectoralis [Klomklao 2009]
- 40 °C (purified trypsin isozymes A, B and C, 60 min, completely stable up to); Sardinella aurita [Ben Khaled 2011]
- 40 °C (unstable above); Oncorhynchus tshawytscha [Kurtovic 2006]
- 42 °C (50% of the activity is retained on 30 min incubation at 42°C); Streptomyces griseus [Stosova 2008]
- 45 °C (purified native trypsin A and trypsin B, stable up to); Lateolabrax japonicus [Cai 2011]
- 45 °C (stable below); Channa argus, Pterygoplichthys disjunctivus [Zhou 2012, Villalba-Villalba 2013]
- 45 °C (wild-type, half-life 58 min, enzyme with O-carboxymethyl-poly-beta-cyclodextrin attached to surface, half-life 187 min); Bos taurus [Villalonga 2005]
- 50 °C (30 min, 40% loss of activity); Scomberomorus sierra [Valdez-Melchor 2013]
- 50 °C (30 min, isoenzyme aT-I loses about 25% of its activity, isoenzyme aT-II loses about 20% of its activity); Engraulis japonicus [Ahsan 2001]
- 50 °C (60 min, purified enzyme, pH 9.0, 55% activity remaining); Boops boops [Barkia 2009]
- 50 °C (activity is lost rapidly over 50°C); Euphausia pacifica [Wu 2008]
- 50 °C (pH 8.0, 15 min, about 30% loss of activity); Patiria pectinifera [Kishimura 2002]
- 50 °C (purified enzyme, stable below); Oncorhynchus masou [Kanno 2009]
- 50 °C (purified trypsin isozymes A, B and C, 60 min, 20% activity remaining); Sardinella aurita [Ben Khaled 2011]
- 50 °C (stable for 1 h, in presence of 2 mM Ca2+ stable for upto 7 h); Cirrhinus mrigala [Khangembam 2015]
- 50 °C (trypsin A and B are heat stable up to 50°C); Thunnus albacares [Klomklao 2006b]
- 50 °C (unstable above); Sardinops melanostictus [Kishimura 2006]
- 50 °C (unstable above, Ca2+ is required for thermal stability); Thunnus tonggol [Klomklao 2006a]
- 50 °C (wild-type, half-life 16 min, enzyme with O-carboxymethyl-poly-beta-cyclodextrin attached to surface, half-life 97 min. Presence of 1 M NaCl, wild-type, half-life 41 min, enzyme with O-carboxymethyl-poly-beta-cyclodextrin attached to surface, half-life 48 min. Presence of 0.1 mM adamantan-1-ol, wild-type, half-life 14 min, enzyme with O-carboxymethyl-poly-beta-cyclodextrin attached to surface, half-life 29 min); Bos taurus [Villalonga 2005]
- 50-70 °C (stable to heat treatment up to 50°C, retains approximately 60% of its original activity after incubation at 60°C for 15 min, above 65°C the enzyme activity decreases sharply and is completely inactivated at 70°C); Sarda sarda [Klomklao 2007]
- 55 °C (60 min, purified enzyme, pH 9.0, 25% activity remaining); Boops boops [Barkia 2009]
- 60 °C (1 h, purified enzyme, 20% activity remaining with substrate N-benzoyl-DL-arginine 4-nitroanilide); Colossoma macropomum [Marcuschi 2010]
- 60 °C (15 min, purified enzyme, pH 9.0, inactivation); Boops boops [Barkia 2009]
- 60 °C (3 h, purified enzyme, 60% activity remaining with substrate N-benzyloxycarbonyl-Phe-Arg-7-amido-4-methylcoumarin); Colossoma macropomum [Marcuschi 2010]
- 60 °C (30 min, 80% loss of activity); Scomberomorus sierra [Valdez-Melchor 2013]
- 60 °C (30 min, isoenzyme aT-I loses about 50% of its activity, isoenzyme aT-II loses about 55% of its activity); Engraulis japonicus [Ahsan 2001]
- 60 °C (pH 8.0, 15 min, about 90% loss of activity); Patiria pectinifera [Kishimura 2002]
- 60 °C (purified enzyme, 52.63% of maximal activity remaining); Epinephelus coioides [Liu 2011]
- 60 °C (purified trypsin isozymes A, B and C, 60 min, 15% activity remaining); Sardinella aurita [Ben Khaled 2011]
- 60 °C (wild-type, half-life 6 min, enzyme with O-carboxymethyl-poly-beta-cyclodextrin attached to surface, half-life 28 min); Bos taurus [Villalonga 2005]
- 70 °C (purified enzyme, 22.39% of maximal activity remaining); Epinephelus coioides [Liu 2011]
- 70 °C (purified trypsin isozymes A, B and C, 60 min, inactivation); Sardinella aurita [Ben Khaled 2011]
- 70 °C (trypsin conjugated with mPEG 5000 having cyanurate linker demonstrates the best thermal stability at 70°C compared to the native enzyme); Bos taurus [Treetharnmathurot 2008]
- 80 °C (half-life of native enzyme: 126 s); Bos taurus [Venkatesh 1998]
- 80-130 °C (dehydration occurs at 80-130°C with a loss of both water and activity, the activity decreases significantly above 130°C); Sus scrofa [Otsuka 2009]

Stability:
- 0.5 mM CaCl2 stabilizes the activity, especially at acidic pH-values; Silurus glanis [Ulitina 2005]
- a fibronectin type III-like peptide from aqueous extract of human placenta, used as a licensed drug for wound healing, tightly complexes the enzyme and protects it against autodigestion. Trypsin retains 40% of activity at constant level between 20 and 26 days in presence of the extract against complete inactivation in its absence. The peptide-trypsin complex is dissociated in presence of high concentration of substrates; Homo sapiens [De 2010]
- aggregated trypsin-containing nanofibers demonstrate excellent enzymatic activity (300 times higher than monolayered nanofibers), long-term stability (i.e. negligible loss of activity over 1 year), and a high resistance to proteolysis by other proteases (such as alpha-chymotrypsin); Bos taurus [Kim 2009b]
- autolysis is a contributing factor in the stability of trypsin I; Gadus morhua [Stefansson 2010]
- benzamidine minimizes the autolysis of trypsin; Bos taurus [Liu 2009]
- Ca2+ stabilizes; Bos taurus, Gadus macrocephalus, Eleginus gracilis [Rick 1974, Fuchise 2009]
- Ca2+ stabilizes the enzyme; Oncorhynchus masou [Kanno 2009]
- Ca2+ stabilizes the purified enzyme; Albatrossia pectoralis [Klomklao 2009]
- decreasing dielectric constant results from the stabilization of electrostatic energy for the formation of an oxyanion hole, and this stabilization is caused by the increase of electrostricted water around the charged tetrahedral transition state. The control of the solvent dielectric constant can stabilize the tetrahedral transition state, and this lowers the activation energy; Bos taurus [Park 2001]
- denaturation in neutral solution: denaturation of alpha-trypsin is a strict second-order reaction, denaturation of beta-trypsin is not a pure second-order reaction at the same pH. Ca2+ retards the rate of beta-trypsin denaturation to a greater extent than that of alpha-trypsin. Denaturation of immobilized trypsin in alkaline solution is a first-order reaction, Ca2+ does not affect the rate of trypsin denaturation in alkaline solution; Bos taurus [Wu 1982]
- enhancement of stability and aggregation of proteins in the presence of low concentrations of polydocanol; Sus scrofa [Deepthi 2001]
- enzyme immobilization in the layer structure of polyelectrolyte microcapsules leads to activity reduction of up to 90%; Homo sapiens [Garbers 2007]
- enzyme immobilized on Sepharose has higher thermal stability than the wild-type enzyme, enzyme immobilized on porous glass loaded with isothiocyanate propyl groups has the same thermal stability as the wild-type enzyme, enzyme immobilized on DEAE-Sephadex has lower thermal stability than the wild-type enzyme; Cambarus affinis [Kleine 1976]
- free trypsin shows rapid autolysis under common working conditions (37°C, pH 8.0), chitosan-coated maghemite nanoparticles may serve as a carrier for immobilization of raffinose-modified trypsin exhibiting the highest thermostability and being applicable for rapid protein digestion at 37-55°C; Bos taurus [Kluchova 2009]
- in the so-called autolysis loop and shows no degradation after 96 h of incubation at 37°C; Saccharopolyspora erythraea [Kiser 2009]
- isozyme TryIII displays high resistance against autoproteolysis with a low susceptibility of the N-terminal domain towards autolysis; Cancer pagurus [Hehemann 2008]
- modification by biacetyl does not improve thermostability of SGT; Streptomyces griseus [Stosova 2008]
- no loss of activity upon modification up to 75-85% with monomeric glutaraldehyde, polymeric glutaraldehyde, oxidized sucrose and oxidized sucrose polymers. Modified trypsin resists exposure to 8 M urea in the presence and absence of 5 mM 2-mercaptoethanol, native enzyme loses its activity in 20 and 120 min; Bos taurus [Venkatesh 1998]
- radiation damage, a higher amount of absorbed dose and high beam intensity yield more radiation damage such as broken disulfide bonds, it appears that high intensity and not only the total X-ray dose is most harmful to protein crystals; salmon, Bos taurus [Leiros 2001]
- significant stabilization in the neutral and alkaline range by 15 mM Ca2+; Streptomyces griseus [Olafson 1975]
- sol-gel-entrapped trypsin activity is stable when sol-gel glasses are incubated at 25°C, pH 7.5, for several months. Trypsin immobilized in sol-gel glass by surface adsorption and incubated under the same conditions overnight is completely autodigested; Bos taurus [Shtelzer 1992]
- stable in 70% methanol at 0°C and below, pH 6.4; Bos taurus [Compton 1986]
- Streptomyces erythraeus trypsin is resistant to autolytic degradation due to the absence of an arginine or lysine residue; Saccharopolyspora erythraea [Kiser 2009]
- the enzyme activity is completely stable in presence of detergents, overview; Balistes capriscus [Jellouli 2009]
- the immobilized trypsin reactor on porous polymer monoliths maintains its activity for at least 80 h with a slight decrease from 80 to 67% in sequence coverage for bovine serum albumin during this time period; Bos taurus [Krenkova 2009]

Storage:
- 0°C, pH 2-10, stable; Streptomyces griseus [Olafson 1975]
- 25°C, amidinated enzyme in solution at pH 8.5, more than 1 day, remains stable; Bos taurus [Liu 2007]
- 25°C, crude extract, 30 days, retains more than 70% of the initial activity; Euphausia pacifica [Wu 2008]
- 40°C, crude extract, 5-10 days, retains about 80% of the initial activity; Euphausia pacifica [Wu 2008]
- 40°C, purified enzyme, 30 min, remains stable; Euphausia pacifica [Wu 2008]
- 4°C, 50 mM beta-alanine buffer, pH 3.0, with 20 mM CaCl2, about 10 months, 5% loss of activity; Bos taurus [Santos 2008]

Oxidation stability:
- about 87% of its initial activity remains after 1 h at 40°C in the presence of 1% sodium perborate, about 80% in the presence of 1% H2O2; Balistes capriscus [Jellouli 2009]

Organic solvents:
- acetonitrile (molecular dynamic simulation to study trypsin with and without a six-aminoacid peptide bound in the solvents water, acetonitrile and hexane. The enzyme is more compact and less native-like in hexane than in the other two polar solvents. The substrate can stabilize the native protein structure. There are no significant differences in the conformation of the S1 pocket upon the substrate binding in water and acetonitrile media. The substrate binding enhances the stability of catalytic H-bond network. The enzyme and the substrate appear to be more appropriate to the reactive conformation in the organic solvents compared with aqueous solution); Sus scrofa [Meng 2013]
- acetonitrile (the presence of organic cosolvents like acetonitrile decreases the ability of boiling to completely quench trypsin activity); Sus scrofa [Petritis 2009]
- guanidine-HCl (the recombinant enzyme retains about 40 and 20% activity in 0.1 and 0.3 M guanidine-HCl); Sus scrofa, Saccharopolyspora erythraea [Kiser 2009]
- hexane (molecular dynamic simulation to study trypsin with and without a six-aminoacid peptide bound in the solvents water, acetonitrile and hexane. The enzyme is more compact and less native-like in hexane than in the other two polar solvents. The substrate cannot stabilize the native protein structure in the nonpolar hexane. There are no significant differences in the conformation of the S1 pocket upon the substrate binding in water and acetonitrile media while a reverse behavior is observed in hexane media, implying a possible induced fit binding mechanism in the non-polar media. The substrate binding enhances the stability of catalytic H-bond network. The enzyme and the substrate appear to be more appropriate to the reactive conformation in the organic solvents compared with aqueous solution. There is much greater substrate binding strength in hexane media than the water and acetonitrile ones); Sus scrofa [Meng 2013]
- urea (the recombinant enzyme retains approximately 50 and 20% of its activity in 2 and 4 M urea, respectively); Sus scrofa [Kiser 2009]
- urea (the recombinant enzyme retains approximately 80 and 50% of its activity in 2 and 4 M urea, respectively); Saccharopolyspora erythraea [Kiser 2009]

Crystal structure:
- a series of crystal structures of trypsin, containing either an autoproteolytic cleaved peptide fragment or a covalently bound inhibitor. Cocrystallization with PMSF or DFP; Fusarium oxysporum [Schmidt 2003]
- analysis of membrane crystallization technique of benzamidine inhibited enzyme. Study on parameters to gain high control on the final properties of the crystalline material; Bos taurus [Di Profio 2005]
- analysis of structures at three different pH-values and two different temperatures, comparison with more trypsin structures; Fusarium oxysporum [Schmidt 2005a]
- batch crystallization method, with 4 mM CaCl2, 90 mM benzamidine and 2.1 M ammonium sulfate; Bos taurus [Forbes 2007]
- comparison of five crystals of bovine trypsin obtained under analogous conditions. The Calpha and backbone atoms of the structures superpose very well. The occupancy of ligands in regions of low thermal motion is reproducible, whereas solvent molecules containing heavier atoms (such as sulfur) or those located on the surface can differ significantly. The coordination lengths of the calcium ion are conserved. A large proportion of the multiple conformations refine to similar occupancies and the residues adopt similar orientations. The protonation states of histidine residues and carboxylate moieties is consistent for all of the models. However, several features of residues or ligands located in flexible parts of the macromolecule may vary significantly, such as side-chain orientations and the occupancies of certain fragments; Bos taurus [Liebschner 2013]
- crystal structure of cancer chemopreventive Bowman-Birk inhibitor in ternary complex with bovine trypsin at 2.3 A resolution; Bos taurus [Koepke 2000]
- crystal structure of epsilon-trypsin; Sus scrofa [Huang 1994]
- crystal structure of the enzyme-benzylamine complex, enzyme-phenylethylamine complex and the enzyme-phenylbutylamine complex; Bos taurus [Leiros 2004]
- crystal structure of the enzyme-benzylamine complex, enzyme-phenylethylamine complex and the enzyme-phenylpropylamine complex; salmon [Leiros 2004]
- crystallization of the mutant enzyme E97N/Y99L/S190A in presence of the inhibitors benzamidine, [4-(6-chloro-naphthalene-2-sulfonyl)-piperazin-1-yl]-(3,4,5-6-tetrahydro-[2H-1,4']bipyridinyl-4yl)-methanone or 2,7-bis(4-amidinobenzylidene)cycloheptan-1-one; Bos taurus [Rauh 2002]
- crystals of variant X99rT containing the 99-loop (Glu97, Tyr99) of factor Xa, and variant X(99/175/190)rT containing the 99-loop the 175-loop (Ser172, Ser173, Phe174, Ile175) and Ala190 of factor Xa obtained in presence of benzamidine; Rattus norvegicus [Reyda 2003]
- enzyme in complex with Tamarindus indica trypsin inhibitor, sitting drop vapour diffusion method, at 20°C, mixing of 0.002 ml of 5 mg/ml protein solution with 0.002 ml of precipitant solution containing 4 M ammonium acetate and 0.1 M sodium acetate trihydrate, pH 4.6, X-ray diffraction structure determination and analysis at 2.0 A resolution, presence of one unit of inhibitor-trypsin complex per asymmetric unit; Sus scrofa [Tomar 2009]
- FX99 mutant of trypsin, hanging drop vapour diffusion method, using 1.6 M ammonium sulfate; Streptomyces griseus [Page 2008]
- hanging drop vapour diffusion method, recombinant wild-type enzyme and mutant enzyme T190P at 1.5 and 1.9 A resolution; Streptomyces griseus [Page 2003]
- hanging drop vapour diffusion method, trypsin complexed with p-amidinosalicylidene-L-alaninato(aqua)copper(II), m-amidinosalicylidene-L-alaninato(aqua)copper(II), bis(p-amidinosalicylidene-L-alaninato)iron(III) or bis(m-amidinosalicylidene-L-alaninato)iron(III). X-ray crystallographic analyses of complexes between bovine beta-trypsin and Schiff base copper(II) or iron(III) chelates; Bos taurus [Toyota 2001]
- hanging-drop method; salmon, Bos taurus [Leiros 2001]
- in complex with heterochiral peptide t-butyloxycarbonyl-L-Pro-D-Asp-alpha-methyl-alanyl-L-Leu-L-Ala-NHMe. Peptide does not bind at active site but is located in the interstitial region, and interacts with the calcium-binding loop; Sus scrofa [Shamaladevi 2005]
- in complex with Locusta migratoria protease inhibitor 3, hanging drop vapour diffusion method, using 0.1 M sodium citrate pH 4.9 and 24% PEG 4000; Fusarium oxysporum [Leone 2008]
- in complex with Sagittaria sagittifolia arrowhead protease inhibitor API-A, sitting drop vapour diffusion method, using 0.1 M sodium cacodylate pH 6.5, 0.2 M ammonium sulfate, and 20% PEG 8000; Bos taurus [Jiang 2008]
- Kunitz domain 1, KD1, of tissue factor pathway inhibitor-2 in complex with trypsin; Bos taurus [Schmidt 2005b]
- molecular dynamic simulation to study trypsin with and without a six-aminoacid peptide bound in the solvents water, acetonitrile and hexane. The enzyme is more compact and less native-like in hexane than in the other two polar solvents. The substrate can stabilize the native protein structure in the two polar media, but not in the nonpolar hexane. There are no significant differences in the conformation of the S1 pocket upon the substrate binding in water and acetonitrile media while a reverse behavior is observed in hexane media, implying a possible induced fit binding mechanism in the non-polar media. The substrate binding enhances the stability of catalytic H-bond network. The enzyme and the substrate appear to be more appropriate to the reactive conformation in the organic solvents compared with aqueous solution. There is much greater substrate binding strength in hexane media than the water and acetonitrile ones; Sus scrofa [Meng 2013]
- purified enzyme in complex with T5E/N18R/T20G/P21S/T22D/K31M mutant Schistocerca gregaria protease (trypsin) inhibitor 1, hanging drop vapor diffusion method, mixing of protein solution, containing 9.1 mg/ml protein complex in 0.5 mM MES, pH 6.0, and precipitant solution, containing 30% PEG 4000, 0.3 M ammonium acetate, 0.1 M sodium acetate, pH 4.6, in a 1:2.5 molar ratio, equilibration against precipitation solution, X-ray diffraction structure determination and analysis at 0.93 A resolution. modeling; Bos taurus [Wahlgren 2011]

References:
[Rick 1974] Rick, W. Trypsin (1974), Methods Enzym. Anal. , 3rd Ed. (Bergmeyer, H. U. , ed. ), 1, 1052-1063.
[Compton 1986] Compton, P.D.; Coll, R.J.; Fink, A.L. Effects of methanol cryosolvents on the structural and catalytic properties of bovine trypsin (1986), J. Biol. Chem., 261, 1248-1252.
[Olafson 1975] Olafson, R.W.; Smilie, L.B. Enzymic and physicochemical properties of Streptomyces griseus trypsin (1975), Biochemistry, 14, 1161-1167.
[Venkatesh 1998] Venkatesh, R.; Sundaram, P.V. Modulation of stability properties of bovine trypsin after in vitro structural changes with a variety of chemical modifiers (1998), Protein Eng., 11, 691-698.
[Huang 1994] Huang, Q.; Wang, Z.; Li, Y.; Liu, S.; Tang, Y. Refined 1.8 A resolution crystal structure of the porcine epsilon-trypsin (1994), Biochim. Biophys. Acta, 1209, 77-82.
[Shtelzer 1992] Shtelzer, S.; Rappoport, S.; Avnir, D.; Ottolenghi, M.; Braun, S. Properties of trypsin and of acid phosphatase immobilized in sol-gel glass matrices (1992), Biotechnol. Appl. Biochem., 15, 227-235.
[Kleine 1976] Kleine, R.; Spangenberg, P.; Flemming, C. Herstellung and einige Eigenschaften von immobilisiertem Trypsin des Flusskrebses Cambarus affinis say (1976), Hoppe-Seyler's Z. Physiol. Chem., 357, 629-639.
[Wu 1982] Wu, H.L.; Kundrot, C.; Bender, M.L. The denaturation of trypsin (1982), Biochem. Biophys. Res. Commun., 107, 742-745.
[Deepthi 2001] Deepthi, S.; Johnson, A.; Pattabhi, V. Structures of porcine beta-trypsin-detergent complexes: the stabilization of proteins through hydrophilic binding of polydocanol (2001), Acta Crystallogr. Sect. D, 57, 1506-1512.
[Leiros 2001] Leiros, H.K.; McSweeney, S.M.; Smalas, A.O. Atomic resolution structures of trypsin provide insight into structural radiation damage (2001), Acta Crystallogr. Sect. D, 57, 488-497.
[Page 2003] Page, M.J.; Wong, S.L.; Hewitt, J.; Strynadka, N.C.; MacGillivray, R.T. Engineering the primary substrate specificity of Streptomyces griseus trypsin (2003), Biochemistry, 42, 9060-9066.
[Park 2001] Park, H.; Chi, Y.M. The enhancement of electrostriction caused by lowering the solvent dielectric constant leads to the decrease of activation energy in trypsin catalysis (2001), Biochim. Biophys. Acta, 1568, 53-59.
[Rauh 2002] Rauh, D.; Reyda, S.; Klebe, G.; Stubbs, M.T. Trypsin mutants for structure-based drug design: expression, refolding and crystallisation (2002), Biol. Chem., 383, 1309-1314.
[Kishimura 2002] Kishimura, H.; Hayashi, K. Isolation and characteristics of trypsin from pyloric ceca of the starfish Asterina pectinifera (2002), Comp. Biochem. Physiol. B, 132, 485-490.
[Schmidt 2003] Schmidt, A.; Jelsch, C.; Ostergaard, P.; Rypniewski, W.; Lamzin, V.S. Trypsin revisited: crystallography AT (SUB) atomic resolution and quantum chemistry revealing details of catalysis (2003), J. Biol. Chem., 278, 43357-43362.
[Koepke 2000] Koepke, J.; Ermler, U.; Warkentin, E.; Wenzl, G.; Flecker, P. Crystal structure of cancer chemopreventive Bowman-Birk inhibitor in ternary complex with bovine trypsin at 2.3.ANG. resolution. Structural basis of Janus-faced serine protease inhibitor specificity (2000), J. Mol. Biol., 298, 477-491.
[Toyota 2001] Toyota, E.; Ng, K.K.; Sekizaki, H.; Itoh, K.; Tanizawa, K.; James, M.N. X-ray crystallographic analyses of complexes between bovine beta-trypsin and Schiff base copper(II) or iron(III) chelates (2001), J. Mol. Biol., 305, 471-479.
[Reyda 2003] Reyda, S.; Sohn, C.; Klebe, G.; Rall, K.; Ullmann, D.; Jakubke, H.D.; Stubbs, M.T. Reconstructing the binding site of factor Xa in trypsin reveals ligand-induced structural plasticity (2003), J. Mol. Biol., 325, 963-977.
[Ahsan 2001] Ahsan, M.N.; Watabe, S. Kinetic and structural properties of two isoforms of trypsin isolated from the viscera of Japanese anchovy, Engraulis japonicus (2001), J. Protein Chem., 20, 49-58.
[Leiros 2004] Leiros, H.K.S.; Brandsdal, B.O.; Andersen, O.A.; Os, V.; Leiros, I.; Helland, R.; Otlewski, J.; Willassen, N.P.; Smalas, A.O. Trypsin specificity as elucidated by LIE calculations, X-ray structures, and association constant measurements (2004), Protein Sci., 13, 1056-1070.
[Schmidt 2005a] Schmidt, A.; Lamzin, V.S. Extraction of functional motion in trypsin crystal structures (2005), Acta crystallogr. Sect. D, 61, 1132-1139.
[Ulitina 2005] Ulitina, N.N.; Khablyuk, V.V.; Proskuryakov, M.T. Purification and properties of serine proteinases from European catfish Silurus glanis L. pancreas (2005), Appl. Biochem. Microbiol., 41, 139-144.
[Villalonga 2005] Villalonga, M.L.; Reyes, G.; Fragoso, A.; Cao, R.; Fernandez, L.; Villalonga, R. Chemical glycosidation of trypsin with O-carboxymethyl-poly-beta-cyclodextrin: catalytic and stability properties (2005), Biotechnol. Appl. Biochem., 41, 217-223.
[Kurtovic 2006] Kurtovic, I.; Marshall, S.N.; Simpson, B.K. Isolation and characterization of a trypsin fraction from the pyloric ceca of chinook salmon (Oncorhynchus tshawytscha) (2006), Comp. Biochem. Physiol. B, 143, 432-440.
[Kishimura 2006] Kishimura, H.; Hayashi, K.; Miyashita, Y.; Nonami, Y. Characteristics of trypsins from the viscera of true sardine (Sardinops melanostictus) and the pyloric ceca of arabesque greenling (Pleuroprammus azonus) (2006), Food Chem., 97, 65-70.
[Klomklao 2006a] Klomklao, S.; Benjakul, S.; Visessanguan, W.; Kishimura, H.; Simpson, B.K. Purification and characterization of trypsin from the spleen of Tongol tuna (Thunnus tonggol) (2006), J. Agric. Food Chem., 54, 5617-5622.
[Schmidt 2005b] Schmidt, A.E.; Chand, H.S.; Cascio, D.; Kisiel, W.; Bajaj, S.P. Crystal structure of Kunitz domain 1 (KD1) of tissue factor pathway inhibitor-2 in complex with trypsin. Implications for KD1 specificity of inhibition (2005), J. Biol. Chem., 280, 27832-27838.
[Shamaladevi 2005] Shamaladevi, N.; Pattabhi, V. Secondary binding site of trypsin: revealed by crystal structure of trypsin-peptide complex (2005), J. Biomol. Struct. Dyn., 22, 635-642.
[Di Profio 2005] Di Profio, G.; Curcio, E.; Drioli, E. Trypsin crystallization by membrane-based techniques (2005), J. Struct. Biol., 150, 41-49.
[Liu 2007] Liu, X.; Broshears, W.C.; Reilly, J.P. Probing the structure and activity of trypsin with amidination (2007), Anal. Biochem., 367, 13-19.
[Stosova 2008] Stosova, T.; Sebela, M.; Rehulka, P.; Sedo, O.; Havlis, J.; Zdrahal, Z. Evaluation of the possible proteomic application of trypsin from Streptomyces griseus (2008), Anal. Biochem., 376, 94-102.
[Wu 2008] Wu, Z.; Jiang, G.; Xiang, P.; Yang, D.; Wang, N. Purification and characterization of trypsin-like enzymes from North Pacific krill (Euphausia pacifica) (2008), Biotechnol. Lett., 30, 67-72.
[Klomklao 2006b] Klomklao, S.; Benjakul, S.; Visessanguan, W.; Kishimura, H.; Simpson, B.K.; Saeki, H. Trypsins from yellowfin tuna (Thunnus albacores) spleen: purification and characterization (2006), Comp. Biochem. Physiol. B Biochem. Mol. Biol., 144, 47-56.
[Forbes 2007] Forbes, R.T.; Barry, B.W.; Elkordy, A.A. Preparation and characterisation of spray-dried and crystallised trypsin: FT-Raman study to detect protein denaturation after thermal stress (2007), Eur. J. Pharm. Sci., 30, 315-323.
[Kishimura 2007] Kishimura, H.; Klomklao, S.; Benjakul, S.; Chun, B. Characteristics of trypsin from the pyloric ceca of walleye pollock (Theragra chalcogramma) (2007), Food Chem., 106, 194-199.
[Santos 2008] Santos, A.M.; Santana, M.A.; Gomide, F.T.; Miranda, A.A.; Oliveira, J.S.; Boas, F.A.; Vasconcelos, A.B.; Bemquerer, M.P.; Santoro, M.M. Physical-chemical characterization and stability study of alpha-trypsin at pH 3.0 by differential scanning calorimetry (2008), Int. J. Biol. Macromol., 42, 278-284.
[Treetharnmathurot 2008] Treetharnmathurot, B.; Ovartlarnporn, C.; Wungsintaweekul, J.; Duncan, R.; Wiwattanapatapee, R. Effect of PEG molecular weight and linking chemistry on the biological activity and thermal stability of PEGylated trypsin (2008), Int. J. Pharm., 357, 252-259.
[Klomklao 2007] Klomklao, S.; Benjakul, S.; Visessanguan, W.; Kishimura, H.; Simpson, B.K. 29 kDa trypsin from the pyloric ceca of Atlantic bonito (Sarda sarda): recovery and characterization (2007), J. Agric. Food Chem., 55, 4548-4553.
[Garbers 2007] Garbers, E.; Mitloehner, R.; Georgieva, R.; Baeumler, H. Activity of immobilized trypsin in the layer structure of polyelectrolyte microcapsules (PEMC) (2007), Macromol. Biosci., 7, 1243-1249.
[Leone 2008] Leone, P.; Roussel, A.; Kellenberger, C. Structure of Locusta migratoria protease inhibitor 3 (LMPI-3) in complex with Fusarium oxysporum trypsin (2008), Acta Crystallogr. Sect. D, 64, 1165-1171.
[Jiang 2008] Jiang, C.; Bao, R.; Chen, Y. Expression, purification, crystallization and preliminary X-ray diffraction analysis of Sagittaria sagittifolia arrowhead protease inhibitor API-A in complex with bovine trypsin (2008), Acta Crystallogr. Sect. F, 64, 1060-1062.
[Krenkova 2009] Krenkova, J.; Lacher, N.A.; Svec, F. Highly efficient enzyme reactors containing trypsin and endoproteinase LysC immobilized on porous polymer monolith coupled to MS suitable for analysis of antibodies (2009), Anal. Chem., 81, 2004-2012.
[Hehemann 2008] Hehemann, J.H.; Redecke, L.; Murugaiyan, J.; von Bergen, M.; Betzel, C.; Saborowski, R. Autoproteolytic stability of a trypsin from the marine crab Cancer pagurus (2008), Biochem. Biophys. Res. Commun., 370, 566-571.
[Kluchova 2009] Kluchova, K.; Zboril, R.; Tucek, J.; Pecova, M.; Zajoncova, L.; Safarik, I.; Mashlan, M.; Markova, I.; Jancik, D.; Sebela, M.; Bartonkova, H.; Bellesi, V.; Novak, P.; Petridis, D. Superparamagnetic maghemite nanoparticles from solid-state synthesis - Their functionalization towards peroral MRI contrast agent and magnetic carrier for trypsin immobilization (2009), Biomaterials, 30, 2855-2863.
[Otsuka 2009] Otsuka, M.; Fukui, Y.; Ozaki, Y. Comparative evaluation of bioactivity of crystalline trypsin for drying by Fourier-transformed infrared spectroscopy (2009), Colloids Surf. B Biointerfaces, 69, 194-200.
[Page 2008] Page, M.J.; Carrell, C.J.; Di Cera, E. Engineering protein allostery: 1.05 A resolution structure and enzymatic properties of a Na+-activated trypsin (2008), J. Mol. Biol., 378, 666-672.
[Kiser 2009] Kiser, J.Z.; Post, M.; Wang, B.; Miyagi, M. Streptomyces erythraeus trypsin for proteomics applications (2009), J. Proteome Res., 8, 1810-1817.
[Petritis 2009] Petritis, B.; Qian, W.J.; Camp, D.; Smith, R. A simple procedure for effective quenching of trypsin activity and prevention of 18O-labeling back-exchange (2009), J. Proteome Res., 8, 2157-2163.
[Kim 2009b] Kim, B.C.; Lopez-Ferrer, D.; Lee, S.M.; Ahn, H.K.; Nair, S.; Kim, S.H.; Kim, B.S.; Petritis, K.; Camp, D.G.; Grate, J.W.; Smith, R.D.; Koo, Y.M.; Gu, M.B.; Kim, J. Highly stable trypsin-aggregate coatings on polymer nanofibers for repeated protein digestion (2009), Proteomics, 9, 1893-1900.
[Liu 2009] Liu, T.; Wang, S.; Chen, G. Immobilization of trypsin on silica-coated fiberglass core in microchip for highly efficient proteolysis (2009), Talanta, 77, 1767-1773.
[Tomar 2009] Tomar, S.; Patil, D.N.; Datta, M.; Tapas, S.; Preeti, S.; Chaudhary, A.; Sharma, A.K.; Tomar, S.; Kumar, P. Crystallization and preliminary X-ray diffraction analysis of the complex of Kunitz-type tamarind trypsin inhibitor and porcine pancreatic trypsin (2009), Acta Crystallogr. Sect. F, 65, 1179-1181.
[Marcuschi 2010] Marcuschi, M.; Esposito, T.S.; Machado, M.F.; Hirata, I.Y.; Machado, M.F.; Silva, M.V.; Carvalho, L.B.; Oliveira, V.; Bezerra, R.S. Purification, characterization and substrate specificity of a trypsin from the Amazonian fish tambaqui (Colossoma macropomum) (2010), Biochem. Biophys. Res. Commun., 396, 667-673.
[Stefansson 2010] Stefansson, B.; Helgadottir, L.; Olafsdottir, S.; Gudmundsdottir, A.; Bjarnason, J.B. Characterization of cold-adapted Atlantic cod (Gadus morhua) trypsin I--kinetic parameters, autolysis and thermal stability (2010), Comp. Biochem. Physiol. B, 155, 186-194.
[Kanno 2009] Kanno, G.; Yamaguchi, T.; Kishimura, H.; Yamaha, E.; Saeki, H. Purification and characteristics of trypsin from masu salmon (Oncorhynchus masou) cultured in fresh-water (2009), Fish Physiol. Biochem., 36, 637-645.
[Barkia 2009] Barkia, A.; Bougatef, A.; Nasri, R.; Fetoui, E.; Balti, R.; Nasri, M. Trypsin from the viscera of Bogue (Boops boops): isolation and characterisation (2009), Fish Physiol. Biochem., 36, 893-902.
[Balti 2009] Balti, R.; Barkia, A.; Bougatef, A.; Ktari, N.; Nasri, M. A heat-stable trypsin from the hepatopancreas of the cuttlefish (Sepia officinalis): Purification and characterisation (2009), Food Chem., 113, 146-154.
[Fuchise 2009] Fuchise, T.; Kishimura, H.; Sekizaki, H.; Nonami, Y.; Kanno, G.; Klomklao, S.; Benjakul, S.; Chun, B. Purification and characteristics of trypsins from cold-zone fish, Pacific cod (Gadus macrocephalus) and saffron cod (Eleginus gracilis) (2009), Food Chem., 116, 611-616.
[Jellouli 2009] Jellouli, K.; Bougatef, A.; Daassi, D.; Balti, R.; Barkia, A.; Nasri, M. New alkaline trypsin from the intestine of Grey triggerfish (Balistes capriscus) with high activity at low temperature: purification and characterisation (2009), Food Chem., 116, 644-650.
[Khantaphant 2010] Khantaphant, S.; Benjakul, S. Purification and characterization of trypsin from the pyloric caeca of brownstripe red snapper (Lutjanus vitta) (2010), Food Chem., 120, 658-664.
[Klomklao 2009] Klomklao, S.; Kishimura, H.; Benjakul, S. Trypsin from the pyloric ceca of pectoral rattail (Coryphaenoides pectoralis): purification and characterization (2009), J. Agric. Food Chem., 57, 7097-7103.
[Bougatef 2010] Bougatef, A.; Balti, R.; Nasri, R.; Jellouli, K.; Souissi, N.; Nasri, M. Biochemical properties of anionic trypsin acting at high concentration of NaCl purified from the intestine of a carnivorous fish: smooth hound (Mustelus mustelus) (2010), J. Agric. Food Chem., 58, 5763-5769.
[Cai 2011] Cai, Q.F.; Jiang, Y.K.; Zhou, L.G.; Sun, L.C.; Liu, G.M.; Osatomi, K.; Cao, M.J. Biochemical characterization of trypsins from the hepatopancreas of Japanese sea bass (Lateolabrax japonicus) (2011), Comp. Biochem. Physiol. B, 159, 183-189.
[Ben Khaled 2011] Ben Khaled, H.; Jellouli, K.; Souissi, N.; Ghorbel, S.; Barkia, A.; Nasri, M. Purification and characterization of three trypsin isoforms from viscera of sardinelle (Sardinella aurita) (2011), Fish Physiol. Biochem., 37, 123-133.
[Liu 2011] Liu, C.H.; Shiu, Y.L.; Hsu, J.L. Purification and characterization of trypsin from the pyloric ceca of orange-spotted grouper, Epinephelus coioides (2011), Fish Physiol. Biochem., 38, 837-848.
[Wahlgren 2011] Wahlgren, W.Y.; Pal, G.; Kardos, J.; Porrogi, P.; Szenthe, B.; Patthy, A.; Graf, L.; Katona, G. The catalytic aspartate is protonated in the Michaelis complex formed between trypsin and an in vitro evolved substrate-like inhibitor: a refined mechanism of serine protease action (2011), J. Biol. Chem., 286, 3587-3596.
[De 2010] De, D.; Chakraborty, P.D.; Bhattacharyya, D. Regulation of trypsin activity by peptide fraction of an aqueous extract of human placenta used as wound healer (2010), J. Cell. Physiol., 226, 2033-2040.
[Liebschner 2013] Liebschner, D.; Dauter, M.; Brzuszkiewicz, A.; Dauter, Z. On the reproducibility of protein crystal structures: five atomic resolution structures of trypsin (2013), Acta Crystallogr. Sect. D, 69, 1447-1462.
[Zhou 2012] Zhou, L.; Ruan, M.; Cai, Q.; Liu, G.; Sun, L.; Su, W.; Cao, M. Purification, characterization and cDNA cloning of a trypsin from the hepatopancreas of snakehead (Channa argus) (2012), Comp. Biochem. Physiol. B, 161, 247-254.
[Villalba-Villalba 2013] Villalba-Villalba, A.G.; Ramirez-Suarez, J.C.; Valenzuela-Soto, E.M.; Sanchez, G.G.; Ruiz, G.C.; Pacheco-Aguilar, R. Trypsin from viscera of vermiculated sailfin catfish, Pterygoplichthys disjunctivus, Weber, 1991: its purification and characterization (2013), Food Chem., 141, 940-945.
[Khangembam 2015] Khangembam, B.K.; Chakrabarti, R. Trypsin from the digestive system of carp Cirrhinus mrigala: purification, characterization and its potential application (2015), Food Chem., 175, 386-394.
[Valdez-Melchor 2013] Valdez-Melchor, R.; Ezquerra-Brauer, J.; Cinco-Moroyoqui, F.; Castillo-Yanez, F.; Cardenas-Lopez, J. Purification and partial characterization of trypsin from the viscera of tropical sierra (Scomberomorus Sierra) from the Gulf of California (2013), J. Food Biochem., 37, 694-701.
[Meng 2013] Meng, Y.; Yuan, Y.; Zhu, Y.; Guo, Y.; Li, M.; Wang, Z.; Pu, X.; Jiang, L. Effects of organic solvents and substrate binding on trypsin in acetonitrile and hexane media (2013), J. Mol. Model., 19, 3749-3766.